RRG9 (SGD:S000005157)
GO-CAM causal activity model. Organism: Saccharomyces cerevisiae S288C.

Annotated activities:
- RRG9 acts in mitochondrion organization [PMID 10029995]
- RRG9 has no recorded molecular function [GO_REF:0000015]
Other statements:
- RRG9 (located in mitochondrion) [PMID 16823961]